Pathway: glycerophospholipid metabolism
Organism: Paraburkholderia phymatum (strain DSM 17167 / CIP 108236 / LMG 21445 / STM815) (Burkholderia phymatum)

Class: Membrane lipid metabolism

Member: Glycerol-3-phosphate dehydrogenase [NAD(P)+], gene gpsA (Bphy_0270), UniProt B2JC99, EC 1.1.1.94
  dihydroxyacetone phosphate + NADH + H(+) => sn-glycerol 3-phosphate + NAD(+) [RHEA:11092]
  dihydroxyacetone phosphate + NADPH + H(+) => sn-glycerol 3-phosphate + NADP(+) [RHEA:11096]
  Location: Cytoplasm
  Function: Catalyzes the reduction of the glycolytic intermediate dihydroxyacetone phosphate (DHAP) to sn-glycerol 3-phosphate (G3P), the key precursor for phospholipid synthesis.
  Evidence for the pathway: by sequence model
